Data on one enzyme class from the literature (BRENDA)

Kim, T.S.; Patel, S.K.; Selvaraj, C.; Jung, W.S.; Pan, C.H.; Kang, Y.C.; Lee, J.K. A highly efficient sorbitol dehydrogenase from Gluconobacter oxydans G624 and improvement of its stability through immobilization (2016), Sci. Rep., 6, 33438.
Organisms: Gluconobacter oxydans, Gluconobacter oxydans G624
Substrates and products: D-arabinitol + NADP+ -> ? [Gluconobacter oxydans]; D-sorbitol + NADP+ -> L-sorbose + NADPH + H+ (best substrate) [Gluconobacter oxydans, Gluconobacter oxydans G624]; mannitol + NADP+ -> ? [Gluconobacter oxydans]; no activity is detected with L-arabinitol, xylitol, ribitol, myo-inositol, and glycerol [Gluconobacter oxydans, Gluconobacter oxydans G624]
Cofactors: NADP+ (the enzyme exhibits high preference for NADP+ (vs. 2.5% relative activity with NAD+)) [Gluconobacter oxydans]
Metals and ions: Ba2+ (activates) [Gluconobacter oxydans]; Ca2+ (activates) [Gluconobacter oxydans]; Cu2+ (activates) [Gluconobacter oxydans]; K+ (activates) [Gluconobacter oxydans]; Mg2+, Co2+, and Mn2+ ions show no stimulatory influence on enzyme activity [Gluconobacter oxydans]; Zn2+ (activates) [Gluconobacter oxydans]
Inhibitors (-): D-sorbitol (inhibitory at more than 10% (w/v)) [Gluconobacter oxydans]
KM: 38.9 mM for D-sorbitol (at pH 10.0 and 25°C) [Gluconobacter oxydans]
kcat: 3820 s-1 for D-sorbitol (at pH 10.0 and 25°C) [Gluconobacter oxydans]
kcat/KM: 98.1 mM-1 s-1 for D-sorbitol (at pH 10.0 and 25°C) [Gluconobacter oxydans]
Subunits: homodimer (2 * 54000, SDS-PAGE) [Gluconobacter oxydans]
Molecular weight: 54000 Da (2 * 54000, SDS-PAGE) [Gluconobacter oxydans]
pH optimum: 10 [Gluconobacter oxydans]
Temperature optimum: 70 °C [Gluconobacter oxydans]
Temperature range: 25-75 °C (more than 40% activity between 25 and 75°C) [Gluconobacter oxydans]
Stability: stability of the enzyme significantly improves (up to 13.6fold) after cross-linking of immobilized enzyme on silica nanoparticles and retains 62.8% residual activity after 10 cycles of reuse [Gluconobacter oxydans]
Cloning: expressed in Escherichia coli BL21(DE3)-CodonPlus RIL cells [Gluconobacter oxydans]
Purification: Ni-NTA column chromatography [Gluconobacter oxydans]

Kim, T.S.; Gao, H.; Li, J.; Kalia, V.C.; Muthusamy, K.; Sohng, J.K.; Kim, I.W.; Lee, J.K. Overcoming NADPH product inhibition improves D-sorbitol conversion to L-sorbose (2019), Sci. Rep., 9, 815 .
Organisms: Gluconobacter oxydans, Gluconobacter oxydans G624
Substrates and products: D-sorbitol + NADP+ -> L-sorbose + NADPH + H+ (strict NADP+-dependent) [Gluconobacter oxydans, Gluconobacter oxydans G624]
Inhibitors (-): NADPH (product inhibition. Escherichia coli(gosldh-lrenox) producing both GoSLDH for D-sorbitol oxidation and LreNOX (NAD(P)H oxidase from Lactobacillus reuteri) for NADP+ regeneration is generated and used for L-sorbose production. L-Sorbose production by Escherichi coli(gosldh-lrenox) reaches 4.1 g/l after 40 min, which was 20.5fold higher than that of Escherichia coli(gosldh). This system reduces the NADPH inhibition effect in the GoSLDH reaction and enables high production of L-sorbose from D-sorbitol) [Gluconobacter oxydans]
Cloning: Escherichia coli(gosldh-lrenox) producing both GoSLDH for D-sorbitol oxidation and LreNOX (NAD(P)H oxidase from Lactobacillus reuteri) for NADP+ regeneration is generated and used for L-sorbose production. L-Sorbose production by Escherichi coli(gosldh-lrenox) reaches 4.1 g/l after 40 min, which was 20.5fold higher than that of Escherichia coli(gosldh). This system reduces the NADPH inhibition effect in the GoSLDH reaction and enables high production of L-sorbose from D-sorbitol [Gluconobacter oxydans]
Application: synthesis (synthesis of L-sorbose is largely used as a starting material for L-ascorbic acid biosynthesis. It can been also used to synthesize the potent glycosidase inhibitor 1-deoxygalactonojirim and rare sugars such as L-tagatose and L-iditol. Escherichia coli(gosldh-lrenox) producing both GoSLDH for D-sorbitol oxidation and LreNOX (NAD(P)H oxidase from Lactobacillus reuteri) for NADP+ regeneration is generated and used for L-sorbose production. L-Sorbose production by Escherichi coli(gosldh-lrenox) reaches 4.1 g/l after 40 min, which was 20.5fold higher than that of Escherichia coli(gosldh). This system reduces the NADPH inhibition effect in the GoSLDH reaction and enables high production of L-sorbose from D-sorbitol) [Gluconobacter oxydans]

Enzyme: EC 1.1.1.B60: D-sorbitol dehydrogenase (NADP+).
Synonyms: D-sorbitol dehydrogenase (NADP+), D-sorbitol:NADP+ oxidoreductase (L-sorbose-forming), GoSLDH, SLDH, sorbitol dehydrogenase
KEGG pathways: Fructose and mannose metabolism
Kim 2016, Names used: D-sorbitol dehydrogenase (NADP+) [Gluconobacter oxydans]; D-sorbitol:NADP+ oxidoreductase (L-sorbose-forming) [Gluconobacter oxydans]; SLDH [Gluconobacter oxydans]
Kim 2019, Names used: GoSLDH [Gluconobacter oxydans]; sorbitol dehydrogenase [Gluconobacter oxydans]